Left side:
- citral: CHEBI:23316; formula C10H16O, charge 0; SMILES CC(C)=CCCC(C)=CC=O
- NADP(+) [NADP(3−)]: CHEBI:58349; formula C21H25N7O17P3, charge -3; SMILES NC(=O)c1ccc[n+]([C@@H]2O[C@H](COP(=O)([O-])OP(=O)([O-])OC[C@H]3O[C@@H](n4cnc5c(N)ncnc54)[C@H](OP(=O)([O-])[O-])[C@@H]3O)[C@@H](O)[C@H]2O)c1
- H2O [water]: CHEBI:15377; formula H2O, charge 0; SMILES O
Right side:
- 3,7-dimethylocta-2,6-dienoate [3,7-dimethylocta-2,6-dienoate(1−)]: CHEBI:142930; formula C10H15O2, charge -1; SMILES CC(C)=CCCC(C)=CC(=O)[O-]
- NADPH [NADPH(4−)]: CHEBI:57783; formula C21H26N7O17P3, charge -4; SMILES NC(=O)C1=CN([C@@H]2O[C@H](COP(=O)([O-])OP(=O)([O-])OC[C@H]3O[C@@H](n4cnc5c(N)ncnc54)[C@H](OP(=O)([O-])[O-])[C@@H]3O)[C@@H](O)[C@H]2O)C=CC1
- 2 x H(+) [hydron]: CHEBI:15378; formula H, charge 1; SMILES [H+]
Reaction SMILES (left to right): CC(C)=CCCC(C)=CC=O.NC(=O)C1=CC=C[N+]([C@@H]2O[C@H](COP(=O)([O-])OP(=O)([O-])OC[C@H]3O[C@@H](N4C=NC5=C4N=CN=C5N)[C@H](OP(=O)([O-])[O-])[C@@H]3O)[C@@H](O)[C@H]2O)=C1.[H]O[H]>>CC(C)=CCCC(C)=CC(=O)[O-].NC(=O)C1=CN([C@@H]2O[C@H](COP(=O)([O-])OP(=O)([O-])OC[C@H]3O[C@@H](N4C=NC5=C4N=CN=C5N)[C@H](OP(=O)([O-])[O-])[C@@H]3O)[C@@H](O)[C@H]2O)C=CC1.[H+].[H+]
Status: approved, chemically balanced.

Enzymes curated in Swiss-Prot (1 proteins, 1 organisms):
- Tanacetum cinerariifolium (Dalmatian daisy) (Chrysanthemum cinerariifolium): ALDH1, Aldehyde dehydrogenase 1 (A0A2I7G3B0; physiological direction left-to-right; experimental; PMID:29122986)

Literature: PMID:29122986

These participants make up RHEA:60728: citral + NADP(+) + H2O = 3,7-dimethylocta-2,6-dienoate + NADPH + 2 H(+)
Gene Ontology function: GO:0033721 aldehyde dehydrogenase (NADP+) activity
Specific form of: an aldehyde + NADP(+) + H2O = a carboxylate + NADPH + 2 H(+) (RHEA:11888)
